Trypsin-3 (gene PRSS3, UniProt P35030, HMDBP08088, locus 9p11.2); also called Brain trypsinogen, Mesotrypsinogen, Serine protease 3, Serine protease 4, Trypsin III, Trypsin IV

Organism: Homo sapiens
EC: 3.4.21.4
Location: Secreted
General function: Involved in serine-type endopeptidase activity
Specific function: Preferential cleavage:Arg-|-Xaa, Lys-|-Xaa
Domains: Trypsin (PF00089)

Associated metabolites:
Calcium

Gene Ontology:
Function: peptidase activity, acting on l-amino acid peptides; peptidase activity; endopeptidase activity; serine-type endopeptidase activity; hydrolase activity; catalytic activity
Process: proteolysis; protein metabolic process; macromolecule metabolic process; metabolic process

References:
PMID 15164053, PMID 8294000, PMID 2326201, PMID 11827488